Organism: Homo sapiens

Complexes listed under this subunit:
1. GLI1/[this subunit]: GLI1, [this subunit] [SIGNOR]

Subunit: GLI2